YNL054W-B (SGD:S000007385)
Organism: Saccharomyces cerevisiae S288C
Type: Gene Ontology causal activity model

Annotated activities:
- YNL054W-B has DNA-directed DNA polymerase activity [sequence similarity: PMID 9582191]
- YNL054W-B has RNA binding [sequence similarity: PMID 9582191]
- YNL054W-B has RNA nuclease activity [sequence similarity: PMID 9582191]
- YNL054W-B has RNA-directed DNA polymerase activity [sequence similarity: PMID 9582191]
- YNL054W-B acts in retrotransposition [sequence similarity: PMID 9582191]
- YNL054W-B has peptidase activity [sequence similarity: PMID 9582191]
- YNL054W-B has zinc ion binding [automatically integrated combinatorial: PMID 30358795]
Other statements:
- YNL054W-B (located in nucleus) [direct assay: PMID 9448009]
- YNL054W-B (located in retrotransposon nucleocapsid) [sequence similarity: PMID 9582191]